MNXR164897: phospholipase A2

Reaction: a fatty acid + a 2-lyso-(N-acyl)ethanolamine plasmalogen = an N-(acyl)ethanolamine plasmalogen + H2O
Not balanced or not checked.
Compounds:
- a fatty acid (MNXM739618; metacycM:Fatty-Acids), CO2*, charge -1, SMILES [*]C(=O)[O-]
- a 2-lyso-(N-acyl)ethanolamine plasmalogen (MNXM743741; metacycM:2-Lyso-N-Acyl-Plasmalogens), C8H13NO7P*2, charge -1, SMILES [*]/C=C/OC[C@@H](O)COP(=O)([O-])OCCNC([*])=O
- an N-(acyl)ethanolamine plasmalogen (MNXM744109; metacycM:pNAPE), C9H12NO8P*3, charge -1, SMILES [*]/C=C/OC[C@H](COP(=O)([O-])OCCNC([*])=O)OC([*])=O
- H2O (WATER; mnx:WATER), H2O, charge 0, SMILES [H]O[H]
EC numbers: 3.1.1.4 (phospholipase A2)

The same reaction in each source database:
- MetaCyc RXN-20548: an N-(acyl)ethanolamine plasmalogen + H2O => a 2-lyso-(N-acyl)ethanolamine plasmalogen + a fatty acid + H+
